FOXG1 (forkhead box G1)
Signalling relations curated in SPIKE. Organism: Homo sapiens.

Upstream: PAX6 activates (+) FOXG1 by transcription regulation. In the optic cup [Baumer 2002, PMID 12223410]
Upstream: mir-9 inhibits (-) FOXG1 [Shibata 2008, PMID 18842901]
Downstream: FOXG1 inhibits (-) the regulation of CDKN1A by Foxos by transcription regulation, acting on FOXO1 [van der Vos 2008, PMID 18391971]
Interacts with: FOXO4 (IP) [PMID 18391971]; FOXO3 (IP) [PMID 15084259, 18391971]; FOXO1 (IP) [PMID 18391971]; GDF9 (IP) [PMID 16169070]; EEF1G (IP) [PMID 16169070]; FOXH1 [PMID 10938097]